Pathway figure: Cytoscape visualization of the metabolic pathways altered by antipurinergic therapy in the Fragile X mouse model
Paper: Antipurinergic therapy corrects the autism-like features in the Fragile X (Fmr1 knockout) mouse model. Jane C Naviaux, et al. Mol Autism. 2015;6:1. PMC4334917, F7

Caption: Cytoscape visualization of the metabolic pathways altered by antipurinergic therapy in the Fragile X mouse model. Twenty-six of the 60 biochemical pathways interrogated in our metabolomic analysis are illustrated. See Additional file : Tables S2 and S3 for complete listing of pathways and discriminating metabolites, respectively. The fractional contribution of each of the top 20 pathways altered by suramin treatment is indicated as a percentage of the total variable importance in projection (VIP) score in the black circles. Purine metabolism contributed 20% of the top ranked VIP scores, followed by fatty acid oxidation (12%), eicosanoids (11%), gangliosides (10%), phospholipids (9%), and 15 other biochemical pathways as indicated. Smaller circles indicate the metabolites in each pathway, quantified by z-score. Metabolites in red were increased. Metabolites in green were decreased by treatment with suramin. Age 25 weeks, N = 9-11 per group.
